A KEGG ortholog group

Functional classification
  KEGG Orthology (KO) > Not Included in Pathway or Brite > Unclassified: metabolism > Enzymes with EC numbers
  Enzymes > 5. Isomerases > 5.4  Intramolecular transferases > 5.4.99  Transferring other groups > 5.4.99.46  this ortholog

This ortholog is shionone synthase.
KEGG ortholog K21940
Symbol: SHS
EC: 5.4.99.46

References
  Sawai S et al. Molecular characterization of an oxidosqualene cyclase that yields shionone, a unique tetracyclic triterpene ketone of Aster tataricus. FEBS Lett 585:1031-6 (2011) PMID:21377465
